RHEA:73203: D-glucose(out) + H(+)(in) = D-glucose(in) + H(+)(out)

Left side:
- D-glucose [D-glucopyranose] (outside): CHEBI:4167; formula C6H12O6, charge 0; SMILES OC[C@H]1OC(O)[C@H](O)[C@@H](O)[C@@H]1O
- H(+) [hydron] (inside): CHEBI:15378; formula H, charge 1; SMILES [H+]
Right side:
- D-glucose [D-glucopyranose] (inside): CHEBI:4167; formula C6H12O6, charge 0; SMILES OC[C@H]1OC(O)[C@H](O)[C@@H](O)[C@@H]1O
- H(+) [hydron] (outside): CHEBI:15378; formula H, charge 1; SMILES [H+]
Reaction SMILES (left to right): OC[C@H]1OC(O)[C@H](O)[C@@H](O)[C@@H]1O.[H+]>>OC[C@H]1OC(O)[C@H](O)[C@@H](O)[C@@H]1O.[H+]
Status: approved, transport across a membrane, chemically balanced.

Enzymes curated in Swiss-Prot (3 proteins, 1 organisms):
- Arabidopsis thaliana (Mouse-ear cress): MSSP2, Monosaccharide-sensing protein 2 (Q8LPQ8; physiological direction left-to-right; experimental; PMID:21668536); MSSP1, Monosaccharide-sensing protein 1 (Q96290; physiological direction left-to-right; experimental; PMID:20709831, PMID:21668536); MSSP3, Monosaccharide-sensing protein 3 (Q9SD00; physiological direction left-to-right; by similarity)

Literature: PMID:21668536, PMID:20709831
